Caption: Biosynthesis pathway of mangiferin
Paper: Polyphenolic protection: the role of mangiferin in mitigating neurodegeneration and neuroinflammation. Aya M. Mustafa, et al. Inflammopharmacology. 2025 Jul 22;33(8). PMC12397172, F1
Pathway figure: Polyphenolic protection: the role of mangiferin in mitigating neurodegeneration and neuroinflammation
